Pathway figure: Map of KEGG pathways associated with BLS resistance
Paper: Exploring the molecular mechanism of OsROS1a in regulating resistance to bacterial leaf streak through transcriptome and DNA methylation profiling in rice (Oryza sativa L.). Xiaofang Xie, et al. BMC Genomics. 2025;26(NA). PMC12315458, F8

Caption: Map of KEGG pathways associated with BLS resistance. The proposed metabolic pathways were based on KEGG Pathway Database and literature. Note: The figure specifically highlights the expression levels of genes involved in several key pathways implicated in disease resistance. The red-to-blue color gradient represents the levels of gene expression, where red signifies higher expression levels and blue indicates lower expression levels. The four boxes represent four comparisons respectively (C1: NP0 vs. RS0; C2: NP5 vs. RS5; C3: NP10 vs. RS10; C4: NP24 vs. RS24)
